Curated chemical-gene interactions, Comparative Toxicogenomics Database
Organism: Rattus norvegicus

Effects on cell and tissue processes:
- the compound results in increased positive regulation of glial cell differentiation, in Cell Line, Tumor (PMID 22096544)

Compound: withanone (MeSH C560597)
